Transport reactions in Pseudomonas aeruginosa UCBPP-PA14 (part 3 of 4)
Subsystem of Pseudomonas aeruginosa PA14 (BioModels MODEL2205090001), a genome-scale metabolic model of Pseudomonas aeruginosa UCBPP-PA14. It holds 499 reactions and 486 genes.
The model assigns no subsystems; reactions are grouped by the KEGG pathway of their KEGG reaction, so a group may be only a fragment of its pathway.

reaction | equation | compartment | EC | gene rule | PMID
NADH16pp: NADH dehydrogenase (ubiquinone-8 & 3 protons) (periplasm) | 4 H+ [cytosol] + NADH [cytosol] + Ubiquinone-8 [cytosol] → NAD+ [cytosol] + Ubiquinol-8 [cytosol] + 3 H+ [periplasm] | several | 1.6.5.3 | PA14_30020 and PA14_30010 and PA14_29990 and PA14_29980 and PA14_29970 and PA14_29940 and PA14_29930 and PA14_29920 and PA14_29900 and PA14_29890 and PA14_29880 and PA14_29860 and PA14_29850 | -
NAt3_1p5pp: Sodium proton antiporter (H:NA is 1.5) (periplasm) | 2 Sodium [cytosol] + 3 H+ [periplasm] → 3 H+ [cytosol] + 2 Sodium [periplasm] | several | - | PA14_41000 | -
NAt3pp: Sodium transport out via proton antiport (cytoplasm to periplasm) | Sodium [cytosol] + H+ [periplasm] → H+ [cytosol] + Sodium [periplasm] | several | - | PA14_36960 or PA14_13620 or PA14_16030 or PA14_17010 | -
NAtex: Sodium transport via diffusion (extracellular to periplasm) | Sodium [extracellular space] ⇌ Sodium [periplasm] | several | - | G_PA14_16630 or G_PA14_26560 | -
NH4tex: Ammonia transport via diffusion (extracellular to periplasm) | Ammonium [extracellular space] ⇌ Ammonium [periplasm] | several | - | G_PA14_16630 or G_PA14_26560 or unknown gene | -
NH4tpp: Ammonia reversible transport (periplasm) | Ammonium [periplasm] ⇌ Ammonium [cytosol] | several | - | PA14_69795 or PA14_24780 | -
NO2tex: Nitrite transport via diffusion (extracellular to periplasm) | Nitrite [extracellular space] ⇌ Nitrite [periplasm] | several | - | G_PA14_16630 or G_PA14_26560 | -
NO2t2rpp: Nitrite transport in via proton symport, reversible (periplasm) | H+ [periplasm] + Nitrite [periplasm] ⇌ H+ [cytosol] + Nitrite [cytosol] | several | - | PA14_28170 or PA14_41510 | -
NO3t7pp: Nitrate transport in via nitrite antiport (periplasm) | Nitrite [cytosol] + Nitrate [periplasm] → Nitrite [periplasm] + Nitrate [cytosol] | several | - | PA14_13770 | -
NIR1 | Ferrocytochrome c [cytosol] + H+ [periplasm] + Nitrite [periplasm] → Ferricytochrome c [cytosol] + H2O [periplasm] + Nitric oxide [periplasm] | several | 1.7.99.1, 1.7.2.1 | (PA14_06750 and PA14_06740) or (PA14_06750 and PA14_06730) | -
CYO1_KT: Ubiquinol   cytochrome c reductase | 2 H+ [cytosol] + Ubiquinol-8 [cytosol] + 2 Ferricytochrome c [cytosol] → Ubiquinone-8 [cytosol] + 2 H+ [periplasm] + 2 Ferrocytochrome c [cytosol] | several | 1.10.2.2 | PA14_57570 and PA14_57560 and PA14_57540 | -
NORRDX1 | 2 Ferrocytochrome c [cytosol] + 2 Nitric oxide [periplasm] → 2 Ferricytochrome c [cytosol] + H2O [periplasm] + Nitrous oxide [periplasm] | several | 1.7.2.5 | PA14_06810 and PA14_06830 and PA14_06840 and PA14_06740 | -
N2OR: Nitrous oxide reductase (nadh) | 2 Ferrocytochrome c [cytosol] + Nitrous oxide [periplasm] → 2 Ferricytochrome c [cytosol] + H2O [periplasm] + Nitrogen [periplasm] | several | 1.7.99.6, 1.7.2.4 | PA14_20200 and PA14_20190 and PA14_20180 and PA14_20170 and PA14_20150 and PA14_06740 | -
CYTCBB4pp_1 | 4 H+ [cytosol] + 0.5 O2 [cytosol] + 2 Ferrocytochrome c [cytosol] → H2O [cytosol] + 4 H+ [periplasm] + 2 Ferricytochrome c [cytosol] | several | 1.9.3.1 | PA14_44400 and PA14_44390 and PA14_44380 and PA14_44370 and PA14_72460 | -
CYTCBB4pp_2 | 4 H+ [cytosol] + 0.5 O2 [cytosol] + 2 Ferrocytochrome c [cytosol] → H2O [cytosol] + 4 H+ [periplasm] + 2 Ferricytochrome c [cytosol] | several | 1.9.3.1 | PA14_44360 and PA14_44390 and PA14_44350 and PA14_44340 and PA14_72460 | -
CYTCBB4pp_3 | 4 H+ [cytosol] + 0.5 O2 [cytosol] + 2 Ferrocytochrome c [cytosol] → H2O [cytosol] + 4 H+ [periplasm] + 2 Ferricytochrome c [cytosol] | several | 1.9.3.1 | (PA14_44400 and PA14_40520 and PA14_44380 and PA14_40510 and PA14_72460) or (PA14_44360 and PA14_44350 and PA14_40520 and PA14_40510 and PA14_72460) | -
CYTCBB4pp_4 | 4 H+ [cytosol] + 0.5 O2 [cytosol] + 2 Ferrocytochrome c [cytosol] → H2O [cytosol] + 4 H+ [periplasm] + 2 Ferricytochrome c [cytosol] | several | 1.8.1.2 | (PA14_44400 and PA14_10490 and PA14_44380 and PA14_10500 and PA14_72460) or (PA14_44360 and PA14_10490 and PA14_40520 and PA14_10500 and PA14_72460) | -
CYTCAA6pp | 6 H+ [cytosol] + 0.5 O2 [cytosol] + 2 Ferrocytochrome c [cytosol] → H2O [cytosol] + 6 H+ [periplasm] + 2 Ferricytochrome c [cytosol] | several | 1.9.3.1 | PA14_01290 and PA14_01300 and PA14_01310 and PA14_01320 and PA14_72460 | -
NOtex: Nitric oxide transport via diffusion (extracellular to periplasm) | Nitric oxide [extracellular space] ⇌ Nitric oxide [periplasm] | several | - | - | -
NOtpp: NO transport (diffusion) | Nitric oxide [periplasm] ⇌ Nitric oxide [cytosol] | several | - | unknown gene | -
NO3R1pp_q8: Nitrate reductase (Ubiquinol-8) (periplasm) | 2 H+ [cytosol] + Nitrate [cytosol] + Ubiquinol-8 [cytosol] → H2O [cytosol] + 2 H+ [periplasm] + Nitrite [cytosol] + Ubiquinone-8 [cytosol] | several | 1.7.99.4 | PA14_13810 and PA14_13830 and PA14_13800 and PA14_13780 | -
NO3R1pp_q9: Nitrate reductase (Ubiquinol-8) (periplasm) | 2 H+ [cytosol] + Nitrate [cytosol] + Ubiquinol-9 [cytosol] → H2O [cytosol] + 2 H+ [periplasm] + Nitrite [cytosol] + Ubiquinone-9 [cytosol] | several | 1.7.99.4 | PA14_13810 and PA14_13830 and PA14_13800 and PA14_13780 | -
O2tpp: O2 transport via diffusion (periplasm) | O2 [periplasm] ⇌ O2 [cytosol] | several | - | PA_s0001 | -
OAAtex: Oxaloacetate transport via diffusion extracellular to periplasm | Oxaloacetate [extracellular space] ⇌ Oxaloacetate [periplasm] | several | 5.3.2.2 | - | -
OAAt2_2pp: Oxaloacetate transport via proton symport 2 H  periplasm | 2 H+ [periplasm] + Oxaloacetate [periplasm] → 2 H+ [cytosol] + Oxaloacetate [cytosol] | several | - | PA14_49130 or PA14_01460 | -
OCDCAtexi: Octadecanoate transport via facilitated irreversible diffusion (extracellular to periplasm) | Octadecanoate (n-C18:0) [extracellular space] → Octadecanoate (n-C18:0) [periplasm] | several | - | PA14_47540 or PA14_60730 | -
FACOAL180t2pp: Fatty-acid-CoA ligase (octadecanoate transport via vectoral Co-A coupling) | ATP [cytosol] + CoA [cytosol] + H+ [periplasm] + Octadecanoate (n-C18:0) [periplasm] → AMP [cytosol] + H+ [cytosol] + Diphosphate [cytosol] + Stearoyl-CoA (n-C18:0CoA) [cytosol] | several | 6.2.1.-, 6.2.1.3 | PA14_21370 or PA14_21340 or PA14_31470 or PA14_13110 or PA14_48600 or PA14_43610 | -
OCDCAt2pp: Octadecanoate transport via proton symport | H+ [periplasm] + Octadecanoate (n-C18:0) [periplasm] → H+ [cytosol] + Octadecanoate (n-C18:0) [cytosol] | several | - | PA14_27920 | -
OCDCEAtexi: Octadecenoate (n-C18:1) transport via facilitated irreversible diffusion (extracellular to periplasm) | Octadecenoate (n-C18:1) [extracellular space] → Octadecenoate (n-C18:1) [periplasm] | several | - | PA14_47540 or PA14_60730 | -
FACOAL181t2pp: Fatty-acid-CoA ligase (octadecenoate transport via vectoral Co-A coupling) | ATP [cytosol] + CoA [cytosol] + H+ [periplasm] + Octadecenoate (n-C18:1) [periplasm] → AMP [cytosol] + H+ [cytosol] + Octadecenoyl-CoA (n-C18:1CoA) [cytosol] + Diphosphate [cytosol] | several | 6.2.1.-, 6.2.1.3 | PA14_21370 or PA14_21340 or PA14_31470 or PA14_13110 or PA14_48600 or PA14_43610 | -
OCDCEAt2pp: Octadecenoate transport via proton symport | H+ [periplasm] + Octadecenoate (n-C18:1) [periplasm] → H+ [cytosol] + Octadecenoate (n-C18:1) [cytosol] | several | - | PA14_27920 | -
OCTAtex: Octanoate transport via diffusion (extracellular to periplasm) | Octanoate (n-C8:0) [extracellular space] ⇌ Octanoate (n-C8:0) [periplasm] | several | - | PA14_47540 | -
FACOAL80t2pp: Fatty-acid-CoA ligase (octanoate transport via vectoral Co-A coupling) | ATP [cytosol] + CoA [cytosol] + H+ [periplasm] + Octanoate (n-C8:0) [periplasm] → AMP [cytosol] + H+ [cytosol] + Octanoyl-CoA (n-C8:0CoA) [cytosol] + Diphosphate [cytosol] | several | 6.2.1.-, 6.2.1.3 | PA14_21370 or PA14_21340 or PA14_31470 or PA14_13110 or PA14_48600 or PA14_43610 | -
OROTtex: Orotate transport via diffusion (extracellular to periplasm) | Orotate [extracellular space] ⇌ Orotate [periplasm] | several | - | - | -
OROTt2_2pp: Orotate transport via proton symport (2 H) (periplasm) | 2 H+ [periplasm] + Orotate [periplasm] → 2 H+ [cytosol] + Orotate [cytosol] | several | - | PA14_01460 or PA14_49130 | -
PA120abcpp: Phosphatidate transport via ABC system (n-C12:0, periplasm) | ATP [cytosol] + H2O [cytosol] + 1,2-didodecanoyl-sn-glycerol 3-phosphate [cytosol] → ADP [cytosol] + H+ [cytosol] + Phosphate [cytosol] + 1,2-didodecanoyl-sn-glycerol 3-phosphate [periplasm] | several | 3.6.3.- | PA14_66080 | -
PA140abcpp: Phosphatidate transport via ABC system (n-C14:0, periplasm) | ATP [cytosol] + H2O [cytosol] + 1,2-ditetradecanoyl-sn-glycerol 3-phosphate [cytosol] → ADP [cytosol] + H+ [cytosol] + Phosphate [cytosol] + 1,2-ditetradecanoyl-sn-glycerol 3-phosphate [periplasm] | several | 3.6.3.- | PA14_66080 | -
PA141abcpp: Phosphatidate transport via ABC system (n-C14:1, periplasm) | ATP [cytosol] + H2O [cytosol] + 1,2-ditetradec-7-enoyl-sn-glycerol 3-phosphate [cytosol] → ADP [cytosol] + H+ [cytosol] + Phosphate [cytosol] + 1,2-ditetradec-7-enoyl-sn-glycerol 3-phosphate [periplasm] | several | 3.6.3.- | PA14_66080 | -
PA160abcpp: Phosphatidate transport via ABC system (n-C16:0, periplasm) | ATP [cytosol] + H2O [cytosol] + 1,2-dihexadecanoyl-sn-glycerol 3-phosphate [cytosol] → ADP [cytosol] + H+ [cytosol] + Phosphate [cytosol] + 1,2-dihexadecanoyl-sn-glycerol 3-phosphate [periplasm] | several | 3.6.3.- | PA14_66080 | -
PA161abcpp: Phosphatidate transport via ABC system (n-C16:1, periplasm) | ATP [cytosol] + H2O [cytosol] + 1,2-dihexadec-9-enoyl-sn-glycerol 3-phosphate [cytosol] → ADP [cytosol] + H+ [cytosol] + Phosphate [cytosol] + 1,2-dihexadec-9-enoyl-sn-glycerol 3-phosphate [periplasm] | several | 3.6.3.- | PA14_66080 | -
PA180abcpp: Phosphatidate transport via ABC system (n-C18:0, periplasm) | ATP [cytosol] + H2O [cytosol] + 1,2-dioctadecanoyl-sn-glycerol 3-phosphate [cytosol] → ADP [cytosol] + H+ [cytosol] + Phosphate [cytosol] + 1,2-dioctadecanoyl-sn-glycerol 3-phosphate [periplasm] | several | 3.6.3.- | PA14_66080 | -
PA181abcpp: Phosphatidate transport via ABC system (n-C18:1, periplasm) | ATP [cytosol] + H2O [cytosol] + 1,2-dioctadec-11-enoyl-sn-glycerol 3-phosphate [cytosol] → ADP [cytosol] + H+ [cytosol] + Phosphate [cytosol] + 1,2-dioctadec-11-enoyl-sn-glycerol 3-phosphate [periplasm] | several | 3.6.3.- | PA14_66080 | -
PACt1: Phenylacetic acid transport via outer membrane porin | Phenylacetic acid [extracellular space] ⇌ Phenylacetic acid [periplasm] | several | - | PA14_10440 | -
PACt3: Phenylacetic acid transport via sodium symport MSF | Sodium [periplasm] + Phenylacetic acid [periplasm] ⇌ Sodium [cytosol] + Phenylacetic acid [cytosol] | several | - | PA14_35920 | -
PE120abcpp: Phosphatidylethanolamine transport via ABC system (n-C12:0, periplasm) | ATP [cytosol] + H2O [cytosol] + Phosphatidylethanolamine (didodecanoyl, n-C12:0) [cytosol] → ADP [cytosol] + H+ [cytosol] + Phosphate [cytosol] + Phosphatidylethanolamine (didodecanoyl, n-C12:0) [periplasm] | several | 3.6.3.- | PA14_66080 | -
PE140abcpp: Phosphatidylethanolamine transport via ABC system (n-C14:0, periplasm) | ATP [cytosol] + H2O [cytosol] + Phosphatidylethanolamine (ditetradecanoyl, n-C14:0) [cytosol] → ADP [cytosol] + H+ [cytosol] + Phosphate [cytosol] + Phosphatidylethanolamine (ditetradecanoyl, n-C14:0) [periplasm] | several | - | PA14_22440 or PA14_49970 | -
PE141abcpp: Phosphatidylethanolamine transport via ABC system (n-C14:1, periplasm) | ATP [cytosol] + H2O [cytosol] + Phosphatidylethanolamine (ditetradec-7-enoyl, n-C14:1) [cytosol] → ADP [cytosol] + H+ [cytosol] + Phosphate [cytosol] + Phosphatidylethanolamine (ditetradec-7-enoyl, n-C14:1) [periplasm] | several | - | PA14_22440 or PA14_49970 | -
PE160abcpp: Phosphatidylethanolamine transport via ABC system (n-C16:0, periplasm) | ATP [cytosol] + H2O [cytosol] + Phosphatidylethanolamine (dihexadecanoyl, n-C16:0) [cytosol] → ADP [cytosol] + H+ [cytosol] + Phosphate [cytosol] + Phosphatidylethanolamine (dihexadecanoyl, n-C16:0) [periplasm] | several | 3.6.3.- | PA14_66080 | -
PE161abcpp: Phosphatidylethanolamine transport via ABC system (n-C16:1, periplasm) | ATP [cytosol] + H2O [cytosol] + Phosphatidylethanolamine (dihexadec-9enoyl, n-C16:1) [cytosol] → ADP [cytosol] + H+ [cytosol] + Phosphate [cytosol] + Phosphatidylethanolamine (dihexadec-9enoyl, n-C16:1) [periplasm] | several | 3.6.3.- | PA14_66080 | -
PE180abcpp: Phosphatidylethanolamine transport via ABC system (n-C18:0, periplasm) | ATP [cytosol] + H2O [cytosol] + Phosphatidylethanolamine (dioctadecanoyl, n-C18:0) [cytosol] → ADP [cytosol] + H+ [cytosol] + Phosphate [cytosol] + Phosphatidylethanolamine (dioctadecanoyl, n-C18:0) [periplasm] | several | 3.6.3.- | PA14_66080 | -
PE181abcpp: Phosphatidylethanolamine transport via ABC system (n-C18:1, periplasm) | ATP [cytosol] + H2O [cytosol] + Phosphatidylethanolamine (dioctadec-11-enoyl, n-C18:1) [cytosol] → ADP [cytosol] + H+ [cytosol] + Phosphate [cytosol] + Phosphatidylethanolamine (dioctadec-11-enoyl, n-C18:1) [periplasm] | several | 3.6.3.- | PA14_66080 | -
PG120abcpp: Phosphatidylglycerol transport via ABC system (n-C12:0, periplasm) | ATP [cytosol] + H2O [cytosol] + Phosphatidylglycerol (didodecanoyl, n-C12:0) [cytosol] → ADP [cytosol] + H+ [cytosol] + Phosphate [cytosol] + Phosphatidylglycerol (didodecanoyl, n-C12:0) [periplasm] | several | - | PA14_22440 or PA14_49970 | -
PG140abcpp: Phosphatidylglycerol transport via ABC system (n-C14:0, periplasm) | ATP [cytosol] + H2O [cytosol] + Phosphatidylglycerol (ditetradecanoyl, n-C14:0) [cytosol] → ADP [cytosol] + H+ [cytosol] + Phosphate [cytosol] + Phosphatidylglycerol (ditetradecanoyl, n-C14:0) [periplasm] | several | - | PA14_22440 or PA14_49970 | -
PG141abcpp: Phosphatidylglycerol transport via ABC system (n-C14:1, periplasm) | ATP [cytosol] + H2O [cytosol] + Phosphatidylglycerol (ditetradec-7-enoyl, n-C14:1) [cytosol] → ADP [cytosol] + H+ [cytosol] + Phosphate [cytosol] + Phosphatidylglycerol (ditetradec-7-enoyl, n-C14:1) [periplasm] | several | - | PA14_22440 or PA14_49970 | -
PG160abcpp: Phosphatidylglycerol transport via ABC system (n-C16:0, periplasm) | ATP [cytosol] + H2O [cytosol] + Phosphatidylglycerol (dihexadecanoyl, n-C16:0) [cytosol] → ADP [cytosol] + H+ [cytosol] + Phosphate [cytosol] + Phosphatidylglycerol (dihexadecanoyl, n-C16:0) [periplasm] | several | 3.6.3.- | PA14_66080 | -
PG161abcpp: Phosphatidylglycerol transport via ABC system (n-C16:1, periplasm) | ATP [cytosol] + H2O [cytosol] + Phosphatidylglycerol (dihexadec-9-enoyl, n-C16:1) [cytosol] → ADP [cytosol] + H+ [cytosol] + Phosphate [cytosol] + Phosphatidylglycerol (dihexadec-9-enoyl, n-C16:1) [periplasm] | several | 3.6.3.- | PA14_66080 | -
PG180abcpp: Phosphatidylglycerol transport via ABC system (n-C18:0, periplasm) | ATP [cytosol] + H2O [cytosol] + Phosphatidylglycerol (dioctadecanoyl, n-C18:0) [cytosol] → ADP [cytosol] + H+ [cytosol] + Phosphate [cytosol] + Phosphatidylglycerol (dioctadecanoyl, n-C18:0) [periplasm] | several | 3.6.3.- | PA14_66080 | -
PG181abcpp: Phosphatidylglycerol transport via ABC system (n-C18:1, periplasm) | ATP [cytosol] + H2O [cytosol] + Phosphatidylglycerol (dioctadec-11-enoyl, n-C18:1) [cytosol] → ADP [cytosol] + H+ [cytosol] + Phosphate [cytosol] + Phosphatidylglycerol (dioctadec-11-enoyl, n-C18:1) [periplasm] | several | 3.6.3.- | PA14_66080 | -
PGP120abcpp: Phosphatidylglycerophosphate transport via ABC system (n-C12:0, periplasm) | ATP [cytosol] + H2O [cytosol] + Phosphatidylglycerophosphate (didodecanoyl, n-C12:0) [cytosol] → ADP [cytosol] + H+ [cytosol] + Phosphate [cytosol] + Phosphatidylglycerophosphate (didodecanoyl, n-C12:0) [periplasm] | several | 3.6.3.- | PA14_66080 | -
PGP140abcpp: Phosphatidylglycerophosphate transport via ABC system (n-C14:0, periplasm) | ATP [cytosol] + H2O [cytosol] + Phosphatidylglycerophosphate (ditetradecanoyl, n-C14:0) [cytosol] → ADP [cytosol] + H+ [cytosol] + Phosphate [cytosol] + Phosphatidylglycerophosphate (ditetradecanoyl, n-C14:0) [periplasm] | several | 3.6.3.- | PA14_66080 | -
PGP141abcpp: Phosphatidylglycerophosphate transport via ABC system (n-C14:1, periplasm) | ATP [cytosol] + H2O [cytosol] + Phosphatidylglycerophosphate (ditetradec-7-enoyl, n-C14:1) [cytosol] → ADP [cytosol] + H+ [cytosol] + Phosphate [cytosol] + Phosphatidylglycerophosphate (ditetradec-7-enoyl, n-C14:1) [periplasm] | several | 3.6.3.- | PA14_66080 | -
PGP160abcpp: Phosphatidylglycerophosphate transport via ABC system (n-C16:0, periplasm) | ATP [cytosol] + H2O [cytosol] + Phosphatidylglycerophosphate (dihexadecanoyl, n-C16:0) [cytosol] → ADP [cytosol] + H+ [cytosol] + Phosphate [cytosol] + Phosphatidylglycerophosphate (dihexadecanoyl, n-C16:0) [periplasm] | several | 3.6.3.- | PA14_66080 | -
PGP161abcpp: Phosphatidylglycerophosphate transport via ABC system (n-C16:1, periplasm) | ATP [cytosol] + H2O [cytosol] + Phosphatidylglycerophosphate (dihexadec-9-enoyl, n-C16:1) [cytosol] → ADP [cytosol] + H+ [cytosol] + Phosphate [cytosol] + Phosphatidylglycerophosphate (dihexadec-9-enoyl, n-C16:1) [periplasm] | several | 3.6.3.- | PA14_66080 | -
PGP180abcpp: Phosphatidylglycerophosphate transport via ABC system (n-C18:0, periplasm) | ATP [cytosol] + H2O [cytosol] + Phosphatidylglycerophosphate (dioctadecanoyl, n-C18:0) [cytosol] → ADP [cytosol] + H+ [cytosol] + Phosphate [cytosol] + Phosphatidylglycerophosphate (dioctadecanoyl, n-C18:0) [periplasm] | several | 3.6.3.- | PA14_66080 | -
PGP181abcpp: Phosphatidylglycerophosphate transport via ABC system (n-C18:1, periplasm) | ATP [cytosol] + H2O [cytosol] + Phosphatidylglycerophosphate (dioctadec-11-enoyl, n-C18:1) [cytosol] → ADP [cytosol] + H+ [cytosol] + Phosphate [cytosol] + Phosphatidylglycerophosphate (dioctadec-11-enoyl, n-C18:1) [periplasm] | several | 3.6.3.- | PA14_66080 | -
PHEMEabcpp: Protoheme transport via ABC system (periplasm) | ATP [cytosol] + H2O [cytosol] + Protoheme [cytosol] → ADP [cytosol] + H+ [cytosol] + Phosphate [cytosol] + Protoheme [periplasm] | several | 3.6.3.41 | PA14_45380 and PA14_45370 and PA14_45350 | -
PHEMEtiex: Protoheme transport irreversible out via diffusion (periplasm to extracellular) | Protoheme [periplasm] → Protoheme [extracellular space] | several | - | - | -
PHEtex: L-phenylalanine transport via diffusion (extracellular to periplasm) | L-Phenylalanine [extracellular space] ⇌ L-Phenylalanine [periplasm] | several | - | - | -
PHEt2rpp: L-phenylalanine reversible transport via proton symport (periplasm) | H+ [periplasm] + L-Phenylalanine [periplasm] ⇌ H+ [cytosol] + L-Phenylalanine [cytosol] | several | - | PA14_53050 or PA14_17740 or PA14_25270 | -
PIt2rpp: Phosphate reversible transport via symport (periplasm) | H+ [periplasm] + Phosphate [periplasm] ⇌ H+ [cytosol] + Phosphate [cytosol] | several | - | PA14_55770 or PA14_05870 or PA14_68780 | -
PItex: Phosphate transport via diffusion (extracellular to periplasm) | Phosphate [extracellular space] ⇌ Phosphate [periplasm] | several | - | PA14_21620 | -
PIuabcpp: Phosphate transport via ABC system (uptake, periplasm) | ATP [cytosol] + H2O [cytosol] + Phosphate [periplasm] → ADP [cytosol] + H+ [cytosol] + 2 Phosphate [cytosol] | several | 3.6.3.27 | PA14_70830 and PA14_70810 and PA14_70850 and PA14_70860 | -
PPAtex: Propionate transport via diffusion | Propionate (n-C3:0) [extracellular space] ⇌ Propionate (n-C3:0) [periplasm] | several | - | G_PA14_16630 or G_PA14_26560 | -
PPAt4pp: Na+/Propionate symporter (periplasm) | Sodium [periplasm] + Propionate (n-C3:0) [periplasm] → Sodium [cytosol] + Propionate (n-C3:0) [cytosol] | several | - | G_PA14_54150 | -
PPPNtex: 3-phenylpropionate transport via diffusion (extracellular to periplasm) | Phenylpropanoate [extracellular space] ⇌ Phenylpropanoate [periplasm] | several | - | - | -
PPPNt2rpp: 3-phenylpropionate transport via proton symport, reversible (periplasm) | H+ [periplasm] + Phenylpropanoate [periplasm] ⇌ H+ [cytosol] + Phenylpropanoate [cytosol] | several | - | PA14_37760 or PA14_42750 | -
PPTtex: Phosphonate transport via diffusion (extracellular to periplasm) | Phosphonate [extracellular space] ⇌ Phosphonate [periplasm] | several | - | - | -
PROGLYtex: L-Prolinylglycine transport via diffusion (extracellular to periplasm) | L-Prolinylglycine [extracellular space] ⇌ L-Prolinylglycine [periplasm] | several | - | PA14_58410 | -
PROGLYabcpp: L-Prolinylglycine (Pro-Gly) transport via ABC system (periplasm) | ATP [cytosol] + H2O [cytosol] + L-Prolinylglycine [periplasm] → ADP [cytosol] + H+ [cytosol] + Phosphate [cytosol] + L-Prolinylglycine [cytosol] | several | - | (PA14_58420 or PA14_58350) and PA14_58440 and PA14_58450 and PA14_58470 and PA14_58490 | -
PROtex: L-proline transport via diffusion (extracellular to periplasm) | L-Proline [extracellular space] ⇌ L-Proline [periplasm] | several | - | PA14_29220 | -
PROabcpp: L-proline transport via ABC system (periplasm) | ATP [cytosol] + H2O [cytosol] + L-Proline [periplasm] → ADP [cytosol] + H+ [cytosol] + Phosphate [cytosol] + L-Proline [cytosol] | several | 3.6.3.32 | (PA14_67270 and PA14_67280 and PA14_67300) or (PA14_13580 and PA14_13590) or (PA14_13610 and PA14_13600) or (PA14_70980 and PA14_71000 and PA14_71020 and PA14_71030) | -
PROt4pp: Na+/Proline-L symporter (periplasm) | Sodium [periplasm] + L-Proline [periplasm] → Sodium [cytosol] + L-Proline [cytosol] | several | - | PA14_46110 or PA14_54150 | -
PYRtex: Pyruvate transport via diffusion (extracellular to periplasm) | Pyruvate [extracellular space] ⇌ Pyruvate [periplasm] | several | - | G_PA14_16630 or G_PA14_26560 | -
RIBtex: Ribose transport via diffusion (extracellular to periplasm) | D-Ribose [extracellular space] ⇌ D-Ribose [periplasm] | several | - | - | -
RIBabcpp: D-ribose transport via ABC system (periplasm) | ATP [cytosol] + H2O [cytosol] + D-Ribose [periplasm] → ADP [cytosol] + H+ [cytosol] + Phosphate [cytosol] + D-Ribose [cytosol] | several | 3.6.3.17 | PA14_39320 and PA14_39350 and PA14_39330 | -
SALCHS4abcpp: Salmochelin S4 transport via ABC system periplasm | ATP [cytosol] + H2O [cytosol] + Salmochelin-S4 [cytosol] → ADP [cytosol] + H+ [cytosol] + Phosphate [cytosol] + Salmochelin-S4 [periplasm] | several | - | G_PA14_48115 | -
SALCHS4tex: Salmochelin S4 transport secretion periplasm | H+ [periplasm] + Salmochelin-S4 [periplasm] → H+ [cytosol] + Salmochelin-S4 [extracellular space] | several | - | - | -
SALCHS4FEtonex: Salmochelin S4 Fe III transport via ton system extracellular | H+ [periplasm] + Salmochelin-S4-Fe-III [extracellular space] → H+ [cytosol] + Salmochelin-S4-Fe-III [periplasm] | several | - | (PA14_39650 or PA14_52230 or PA14_29350) and PA14_72970 | -
SALCHS4FEabcpp: Salmochelin S4 Fe III transport via ABC system periplasm | ATP [cytosol] + H2O [cytosol] + Salmochelin-S4-Fe-III [periplasm] → ADP [cytosol] + H+ [cytosol] + Phosphate [cytosol] + Salmochelin-S4-Fe-III [cytosol] | several | 3.6.3.34 | PA14_10170 and PA14_10180 and PA14_10160 and PA14_10140 | -
SO3tex: Sulfite transport via diffusion (extracellular to periplasm) | Sulfite [extracellular space] ⇌ Sulfite [periplasm] | several | - | G_PA14_16630 or G_PA14_26560 | -
SO3abcpp: Sulfite transport via ABC system (periplasm) | ATP [cytosol] + H2O [cytosol] + Sulfite [periplasm] → ADP [cytosol] + H+ [cytosol] + Phosphate [cytosol] + Sulfite [cytosol] | several | 3.6.3.25 | (PA14_03650 and PA14_03680 and PA14_03670 and PA14_45110) or (PA14_03650 and PA14_03700 and PA14_03680 and PA14_03670) | -
SO4tex: Sulfate transport via diffusion (extracellular to periplasm) | Sulfate [extracellular space] ⇌ Sulfate [periplasm] | several | - | G_PA14_16630 or G_PA14_26560 | -
SULabcpp: Sulfate transport via ABC system (periplasm) | ATP [cytosol] + H2O [cytosol] + Sulfate [periplasm] → ADP [cytosol] + H+ [cytosol] + Phosphate [cytosol] + Sulfate [cytosol] | several | 3.6.3.25 | (PA14_03650 and PA14_03700 and PA14_03680 and PA14_03670) or (PA14_03650 and PA14_03680 and PA14_03670 and PA14_45110) | -
SO4t4pp_1: Sulfate transport via sodium symport | Sodium [periplasm] + Sulfate [periplasm] → Sodium [cytosol] + Sulfate [cytosol] | several | - | PA14_31380 or PA14_14360 | -
SUCCtex: Succinate transport via diffusion (extracellular to periplasm) | Succinate [extracellular space] ⇌ Succinate [periplasm] | several | - | - | -
SUCCt2_2pp: Succinate transport via proton symport (2 H) (periplasm) | 2 H+ [periplasm] + Succinate [periplasm] → 2 H+ [cytosol] + Succinate [cytosol] | several | - | PA14_01460 or PA14_49130 | -
SULFACtex: Sulfoaceate transport via diffusion (extracellular to periplasm) | Sulfoacetate [extracellular space] ⇌ Sulfoacetate [periplasm] | several | - | PA14_03800 | -
SULFACabcpp: Sulfoacetate transport via ABC system (periplasm) | ATP [cytosol] + H2O [cytosol] + Sulfoacetate [periplasm] → ADP [cytosol] + H+ [cytosol] + Phosphate [cytosol] + Sulfoacetate [cytosol] | several | 3.6.3.-, 3.6.3.36 | (PA14_12920 and PA14_12940 and PA14_12960) or (PA14_19540 and PA14_19580 and PA14_19570) | -
TARTRDtex: D-tartrate transport via diffusion (extracellular to periplasm) | D-tartrate [extracellular space] ⇌ D-tartrate [periplasm] | several | - | - | -
TAURtex: Taurine transport via diffusion (extracellular to periplasm) | Taurine [extracellular space] ⇌ Taurine [periplasm] | several | - | PA14_03800 | -
TAURabcpp: Taurine transport via ABC system (periplasm) | ATP [cytosol] + H2O [cytosol] + Taurine [periplasm] → ADP [cytosol] + H+ [cytosol] + Phosphate [cytosol] + Taurine [cytosol] | several | 3.6.3.36, 3.6.3.- | (PA14_12920 and PA14_12940 and PA14_12960) or (PA14_19540 and PA14_19580 and PA14_19570) | -
THD2pp: NAD(P) transhydrogenase (periplasm) | NADH [cytosol] + NADP+ [cytosol] + 2 H+ [periplasm] → 2 H+ [cytosol] + NAD+ [cytosol] + NADPH [cytosol] | several | 1.6.1.1, 1.6.1.2 | PA14_02470 and PA14_02450 and PA14_02460 | -
TOLtex: Toluene  outer membrane porin transport | Toluene [extracellular space] ⇌ Toluene [periplasm] | several | - | G_PA14_16630 or G_PA14_26560 | -
TRPtex: L-tryptophan transport via diffusion (extracellular to periplasm) | L-Tryptophan [extracellular space] ⇌ L-Tryptophan [periplasm] | several | - | - | -
TRPt2rpp: L-tryptophan reversible transport via proton symport (periplasm) | H+ [periplasm] + L-Tryptophan [periplasm] ⇌ H+ [cytosol] + L-Tryptophan [cytosol] | several | - | PA14_71710 | -
TSULtex: Thiosulfate transport via diffusion (extracellular to periplasm) | Thiosulfate [extracellular space] ⇌ Thiosulfate [periplasm] | several | - | G_PA14_16630 or G_PA14_26560 | -
TSULabcpp: Thiosulfate transport via ABC system (periplasm) | ATP [cytosol] + H2O [cytosol] + Thiosulfate [periplasm] → ADP [cytosol] + H+ [cytosol] + Phosphate [cytosol] + Thiosulfate [cytosol] | several | 3.6.3.25 | (PA14_03650 and PA14_03700 and PA14_03680 and PA14_03670) or (PA14_03650 and PA14_03680 and PA14_03670 and PA14_45110) | -
TTDCAtexi: Tetradecanoate transport via facilitated irreversible diffusion (extracellular to periplasm) | Tetradecanoate (n-C14:0) [extracellular space] → Tetradecanoate (n-C14:0) [periplasm] | several | - | PA14_47540 or PA14_60730 | -